Carbidopa
Rattus norvegicus, Comparative Toxicogenomics Database, MeSH D002230

Interactions in context:
- COMT protein results in increased methylation of Carbidopa (PMID 11160877)
- [Levodopa co-treated with Carbidopa] inhibits the reaction [Reserpine results in increased expression of SNCA protein] (PMID 38229316)

Effects on cell and tissue processes:
- [Levodopa co-treated with Carbidopa] inhibits the reaction [Reserpine affects cognition] (PMID 38229316)
- [Levodopa co-treated with Carbidopa] inhibits the reaction [[Reserpine results in increased detection of oxidative stress] which results in decreased abundance of Glutathione], in Brain (PMID 38229316)
- [Levodopa co-treated with Carbidopa] inhibits the reaction [[Reserpine results in increased detection of oxidative stress] which results in increased abundance of Malondialdehyde], in Brain (PMID 38229316)
- [Levodopa co-treated with Carbidopa] inhibits the reaction [Reserpine affects drinking behavior] (PMID 38229316)
- [Levodopa co-treated with Carbidopa] inhibits the reaction [Reserpine affects feeding behavior] (PMID 38229316)
- [Levodopa co-treated with Carbidopa] inhibits the reaction [Reserpine affects motor behavior] (PMID 38229316)
- Carbidopa inhibits the reaction [Dexamethasone results in increased positive regulation of urine volume], in Urine (PMID 10334502)
- Carbidopa results in decreased regulation of blood pressure, in Cardiovascular System (PMID 2786023)
- Carbidopa results in decreased regulation of heart rate, in Heart (PMID 2786023)
- Carbidopa inhibits the reaction [Dexamethasone results in increased renal sodium excretion], in Urine (PMID 10334502)
- Carbidopa inhibits the reaction [Levodopa results in increased renal sodium excretion], in Urinary Tract (PMID 2116809)
